Organism: Mus musculus

Ligands in cell-cell communication lists:
[this receptor] (Cadherin-15): listed by Baccin 2020, CellChatDB v2, NicheNet v1; CDH signalling; cell-cell contact; KEGG: mmu04514; membrane ligand; curators' verdict: correct

Receptor: Cdh15
Protein name: Cadherin-15